Drug: Iniparib (USAN/INN)
KEGG drug D09913

Properties
- Formula: C7H5IN2O3
- Exact mass: 291.9345
- Mol weight: 292.03

Efficacy
- Antineoplastic, PARP1 inhibitor

Targets
- PARP1

Pathways of the targets
- Apoptosis (hsa04210)
- Necroptosis (hsa04217)

Class
- Antineoplastic
- DG02942  PARP inhibitor

Classification
- Drug groups > Antineoplastic > DG02942  PARP inhibitor
- Target-based classification of drugs > Enzymes > Transferases (EC2) > Pentosyltransferases > PARP1

Cross-references
- CAS: 160003-66-7
- PubChem: 135626650
- PDB-CCD: 33E[PDBj]
- LigandBox: D09913
